Text mining of the figure suggests these Homo sapiens genes: CUL2, GRB2, PTEN, MTOR, EPO, CCND1, ARNT

Caption: Canonical and non-canonical regulation of HIF signaling. a Oxygen- dependent regulation of HIF-α. Under normoxic condition, the ODD module within HIF-1α will be degraded via binding to VHL E3 ubiquitin ligase complex which consisting of pVHL, Cullin 2 (Cul-2) and Elongin B. This process is mediated by ubiquitin-proteasome pathway, which α-ketoglutarate-dependent PHDs catalyze the hydroxylation of ODD domain which is recognized by VHL, eventually leading to proteasomal degradation of HIF-α. More, factor inhibiting HIF (FIH) inhibits the binding of p300 to HIF-α by hydroxylating asparagine residue within C terminal domain, which play a role of inhibition on HIF-α activity. b Regulation of the HIF pathway at mRNA and protein level. In hypoxic conditions, inhibition of PHDs promote the heterodimer formation consisting of HIF-α and ARNT. Extracellular signaling TNF-α stimulates I-κB kinase (IKK) complex which is comprised of IKKα and IKKβ, and other normal TNF signaling (NIK), which contribute to p65/50 complex and p52/RelB complex formation. Many other components NF-κB together activate target genes, including HIF-α, and further induce inflammation. More, PI3K, PDK and PKB activation induced by growth factors (GFs) activates mTOR pathway results in elevated HIF-α transcriptional activity. And phosphorylation of FoxO1 PI3K/PKB, which is transferred from the nucleus to the cytoplasm, prevents FoxO1 from acting on HIF-α. G9a/GLP methylates HIF-1α protein and inhibits HIF-1α activity within solid tumors, making it unable to bind to the hypoxic response element (HRE) of its target genes, resulting in inhibition of the downstream HIF pathway. More, HIF-1α acts on TIP60, which leads to chromatin histone acetylation and then to the activation of polymerase II, which ultimately activates HIF-1α target genes transcription. IκB, nuclear factor of κB inhibitor, alpha; IKK, IκB kinase; 4EBP1, eukaryotic translation initiation factor 4E-binding protein 1; eIF-4E, eukaryotic translation initiation factor; GβL: G protein beta subunit-like; Grb2: growth factor receptor-bound protein 2; EPO: erythropoietin; PAI: plasminogen activator inhibitor; iNOS: nitric oxide synthase; REDD1: regulated in development and DNA damage response 1; PGK: phosphoglycerate kinase
Paper: Epigenetic crosstalk between hypoxia and tumor driven by HIF regulation. Tiansheng Li, et al. J Exp Clin Cancer Res. 2020;39:224. PMC7592369, F1
Pathway figure: Canonical and non-canonical regulation of HIF signaling
